MNXR195921: reaction in the MetaNetX namespace

Reaction: dTDP-L-oleandrose (MNXM1082) + Avermectin A2b monosaccharide (MNXM1370812) = Avermectin A2b (MNXM1363741) + dTDP (MNXM152) + 3 H(+) (MNXM1)
Mass and charge balanced.
EC numbers: 2.4.1.-

The same reaction in each source database:
- KEGG R06495: Avermectin A2b monosaccharide + dTDP-L-oleandrose <=> Avermectin A2b + dTDP
